A biochemical reaction

[Equation]
beta-D-Fructose 6-phosphate + D-Glyceraldehyde 3-phosphate <=> D-Erythrose 4-phosphate + D-Xylulose 5-phosphate

[Compounds]
* D-Glyceraldehyde 3-phosphate (C00118, C3H7O6P)
* D-Xylulose 5-phosphate (C00231, C5H11O8P)
* D-Erythrose 4-phosphate (C00279, C4H9O7P)
* beta-D-Fructose 6-phosphate (C05345, C6H13O9P)

[Substrate-product pairs]
* D-Glyceraldehyde 3-phosphate / D-Xylulose 5-phosphate (RC00032)
* D-Erythrose 4-phosphate / beta-D-Fructose 6-phosphate (RC00226)

The reaction described above: beta-D-fructose 6-phosphate:D-glyceraldehyde-3-phosphate glycolaldehyde transferase
KEGG reaction R01830

[Enzymes]
* transketolase (EC 2.2.1.1)

[Orthologs]
* transketolase (tktA, tktB, K00615): human TKT, TKTL1, TKTL2; budding yeast TKL2, TKL1; Arabidopsis AT2G45290, AT3G60750; E. coli tktB, tktA

[Cross-references]
* RHEA: 27629
